Lactose
Homo sapiens, Comparative Toxicogenomics Database, MeSH D007785

Lactose binds to protein:
- LGALS3 (PMID 17385862)

Effects on cell and tissue processes:
- Lactose inhibits the reaction [LGALS9 protein results in increased apoptotic process], in T-Lymphocytes, Cell Line, Tumor (PMID 12646627)
- Lactose inhibits the reaction [LGALS9 protein results in increased apoptotic process], in B-Lymphocytes, Cell Line, Tumor (PMID 12646627)
- Lactose inhibits the reaction [LGALS9 protein results in increased apoptotic process], in Monocytes, Cell Line, Tumor (PMID 12646627)
- Lactose inhibits the reaction [LGALS9 protein results in increased apoptotic process], in HL-60 Cells (PMID 12646627)
- Lactose inhibits the reaction [LGALS9 protein results in increased apoptotic process], in Jurkat Cells (PMID 12646627)
- Lactose inhibits the reaction [LGALS9 protein results in increased calcium-mediated signaling], in T-Lymphocytes, Cell Line, Tumor (PMID 12646627)
- [[Melatonin co-treated with ortho-topolin riboside] affects carbohydrate metabolic process] which results in decreased abundance of Lactose, in A549 Cells (PMID 38325522)
- [[Melatonin co-treated with ortho-topolin riboside] affects carbohydrate metabolic process] which results in decreased abundance of Lactose, in Lung, Cell Line, Tumor (PMID 38325522)
- [ortho-topolin riboside affects carbohydrate metabolic process] which affects the abundance of Lactose, in Lung, Cell Line, Tumor (PMID 38325522)
- [ochratoxin A affects regulation of cellular metabolic process] which results in increased abundance of Lactose, in Kidney Tubules, Proximal, Cell Line (PMID 30559759)
